Protein complexes predicted from mass spectrometry experiments, hu.MAP 3.0, confidence level 6 of 6 (1 is the highest)
Organism: Homo sapiens
Each line gives the genes, then the name.

MTHFR, KCNB2, KCNF1 -> Complex 15210.1
GNAZ, GJB7, GPRIN1, ACBD7, PAG1 -> Complex 15211.1
FSHR, DGKE, KCNK18, FZD8 -> Complex 15212.1
CHN1, PTGDS, CHN2, EHBP1, RNF183 -> Complex 15213.1
MTCL2, ZNF26 -> Complex 15214.1
BOD1L2, MSL3, PPCDC, BOD1 -> Complex 15215.1
LAPTM4A, ANKRD13C, SUN3, GPR27 -> Complex 15216.1
DUS1L, FOXD3 -> Complex 15217.1
ANXA2, TCEAL8, ZNF428 -> Complex 15218.1
LY6G6D, BTN1A1, RNF139 -> Complex 15219.1
GSS, HMGN5, LASP1, CALHM5, ZDHHC16, SYAP1, PDXP -> Complex 15220.1
CCDC66, SNAPC5, RASA1, SNAPC2, SNAPC1, SNAPC4, ANKRD36B, SNAPC3, ZNF594, ZNF107 -> Complex 15221.1
CAPN8, KDM8 -> Complex 15222.1
WNT5B, TMEM45A, CILK1 -> Complex 15223.1
HAS3, SLC11A2, CTXN1, G6PC3, SLC52A2, TSPAN16 -> Complex 15224.1
RNF43, FCRL1, MYADM -> Complex 15225.1
TCHH, HS1BP3, DNAAF9, NSMAF, ANKH -> Complex 15226.1
FBN1, ODAPH, NTN5 -> Complex 15227.1
CFH, ARHGDIB, CFHR3 -> Complex 15228.1
COL3A1, ASL, KLF15 -> Complex 15229.1
ROMO1, SLC5A5 -> Complex 15230.1
HOXD3, ANXA10, GDA -> Complex 15231.1
NQO2, PARS2, HSPB9 -> Complex 15232.1
RAPSN, UCHL5 -> Complex 15233.1
ALPL, HYAL4, TM2D2, SPCS1 -> Complex 15234.1
IGFBP3, SRM, CCDC152, EFHC1, AFMID, BCDIN3D -> Complex 15235.1
SETDB1, ATF7IP, ARL14EP, Q9Y6F7 -> Complex 15236.1
LAX1, MGME1, TRIM45 -> Complex 15237.1
APBB1IP, PLEKHH1 -> Complex 15238.1
PRMT5, FARP2, ADCYAP1, KRT4, RENBP, CIRBP, PPP1R14A, WDR77, RIOK1, TINAGL1, C1orf115, COPRS -> Complex 15239.1
NPB, PDP2 -> Complex 15240.1
RBFOX3, LIMK1, SACK1F, RXFP2, C22orf15 -> Complex 15241.1
KLHL41, ELAPOR1, USP48, DCUN1D5 -> Complex 15242.1
TIMD4, AFG2B, CINP, AIRIM -> Complex 15243.1
DHH, SERPINA5, PAEP, PGC, TGM4, MUC6, EPSTI1, LRGUK -> Complex 15244.1
DGKQ, CACUL1, TSEN15, KBTBD4, BTBD7, KLHL14 -> Complex 15245.1
SLC6A6, OR6T1, NMUR2 -> Complex 15246.1
MOSPD3, TSN, RNASE10, NEUROD4 -> Complex 15247.1
POTEJ, UBC, CAP2, CAP1, SPIRE1, BCL7A, BCL7C, SPIRE2, MRTFA -> Complex 15248.1
RIMOC1, TAFA2, SPMIP5 -> Complex 15249.1
